N1a-N3a:*-*:N1a-N3a; N1a-N3a:*-*:N1a-N3a
KEGG reaction class RC02951 (atom-type changes at the reaction centre, the different atoms and the matched atoms)

Substrate-product pairs:
Nitrogen / Hydrazine

Reactions:
Hydrazine + 4 Ferricytochrome c <=> Nitrogen + 4 Ferrocytochrome c (R07174)

Pathways:
Nitrogen metabolism (rn00910)
Metabolic pathways (rn01100)
Microbial metabolism in diverse environments (rn01120)

Orthologs:
hydrazine dehydrogenase [EC:1.7.2.8] (K20935)
